Other reactions (part 14 of 36)

ModelSEED model template for human. Each reaction is followed by the functional roles that bring it into a model.

H2O + Glycogen <=> D-Glucose + glycogen(n-1) (rxn10533; gapfilling)
2-Oxoglutarate + L-Glutamine + coenzyme ferredoxin 420-2 (reduced) <=> 2 L-Glutamate + coenzyme ferredoxin 420-2 (oxidized) (rxn10535; gapfilling)
Isopentenyldiphosphate + 3-hydroxy-geranyl diphsophate <=> PPi + 3-hydroxy-farnesyl diphosphate (rxn10538; gapfilling)
7,8-Dihydromethanopterin + coenzyme ferredoxin 420-2 (reduced) <=> H4MPT + coenzyme ferredoxin 420-2 (oxidized) (rxn10540; gapfilling)
L-Glutamate + GTP + H4MPT <=> Phosphate + GDP + H+ + tetrahydrosarcinapterin (rxn10544; gapfilling)
H2O + 7,8-dihydropterin-6-ylmethyl-1-(4-aminophenyl)-1-deoxy-D-ribitol 5'-phosphate <=> Phosphate + 7,8-dihydropterin-6-ylmethyl-1-(4-aminophenyl)-1-deoxy-D-ribitol (rxn10545; gapfilling)
ATP + 7,8-dihydropterin-6-ylmethyl-1-(4-aminophenyl)-1-deoxy-5-[1-A-D-ribofuranosyl 5'-diphosphate]-D-ribitol <=> ADP + 7,8-dihydropterin-6-ylmethyl-1-(4-aminophenyl)-1-deoxy-5-[1-A-D-ribofuranosyl 5'-triphosphate]-D-ribitol (rxn10548; gapfilling)
S-Adenosyl-L-methionine + monomethylated 7,8-dihydromethanoterin <=> S-Adenosyl-homocysteine + H+ + 7,8-Dihydromethanopterin (rxn10551; gapfilling)
7,8-dihydropterin-6-ylmethyl-4-(B-D-ribofuranosyl) aminobenzene 5'-phosphate + coenzyme ferredoxin 420-2 (reduced) <=> 7,8-dihydropterin-6-ylmethyl-1-(4-aminophenyl)-1-deoxy-D-ribitol 5'-phosphate + coenzyme ferredoxin 420-2 (oxidized) (rxn10552; gapfilling)
H+ + 2-O-(3'-hydroxy)phytanyl-3-O-phytanyl-sn-glycero-l-phosphoserine <=> CO2 + 2-O-(3'-hydroxy)phytanyl-3-O-phytanyl-sn-glycero-l-phosphoethanolamine (rxn10553; gapfilling)
7 NADPH + 7 H+ + 2-O-(3'-hydroxy)geranyl-3-O-geranyl-sn-glycerol-1-phospho-3'-sn-glycerol <=> 7 NADP + 2-O-(3'-hydroxy)phytanyl-3-O-phytanyl-sn-glycerol-1-phospho-3'-sn-glycerol (rxn10554; gapfilling)
CoA + Indolepyruvate + 2 ferredoxin (oxidized) 2[4Fe-4S] <=> CO2 + H+ + S-2-(Indol-3-yl)acetyl-CoA + 2 ferredoxin (reduced) 2[4Fe-4S] (rxn10561; gapfilling)
CoA + Phenylpyruvate + 2 ferredoxin (oxidized) 2[4Fe-4S] <=> CO2 + H+ + Phenylacetyl-CoA + 2 ferredoxin (reduced) 2[4Fe-4S] (rxn10562; gapfilling)
CoA + p-hydroxyphenylpyruvate + 2 ferredoxin (oxidized) 2[4Fe-4S] <=> CO2 + H+ + 4-Hydroxyphenylacetyl-CoA + 2 ferredoxin (reduced) 2[4Fe-4S] (rxn10563; gapfilling)
NADH + H+ + Isopentenyldiphosphate + coenzyme ferredoxin 420-2 (oxidized) <=> NAD + DMAPP + coenzyme ferredoxin 420-2 (reduced) (rxn10564; gapfilling)
NADPH + H+ + Isopentenyldiphosphate + coenzyme ferredoxin 420-2 (oxidized) <=> NADP + DMAPP + coenzyme ferredoxin 420-2 (reduced) (rxn10565; gapfilling)
GTP + H+ + 2-phospho-L-lactate <=> PPi + lactyl-(2)-diphospho-(5')-guanosine (rxn10567; gapfilling)
CoM + monomethylamine <=> NH3 + Methyl CoM (rxn10572; gapfilling)
Methyl sulfide + CoM <=> MTTL + Methyl CoM (rxn10574; gapfilling)
H+ + formyltetrahydrosarcinapterin <=> H2O + methenyl-tetrahydrosarcinapterin (rxn10575; gapfilling)
H2O + dATP <=> Phosphate + H+ + dADP (rxn10583; gapfilling)
H2O + dCTP <=> Phosphate + H+ + dCDP (rxn10584; gapfilling)
CoA + 2-Oxoglutarate + 2 ferredoxin (oxidized) 2[4Fe-4S] <=> CO2 + H+ + Succinyl-CoA + 2 ferredoxin (reduced) 2[4Fe-4S] (rxn10585; gapfilling)
ATP + CoA + Indoleacetate <=> PPi + AMP + S-2-(Indol-3-yl)acetyl-CoA (rxn10586; gapfilling)
CoA + Pyruvate + 2 ferredoxin (oxidized) 2[4Fe-4S] <=> CO2 + Acetyl-CoA + H+ + 2 ferredoxin (reduced) 2[4Fe-4S] (rxn10588; gapfilling)
CoA + 2-Oxobutyrate + 2 ferredoxin (oxidized) 2[4Fe-4S] <=> CO2 + H+ + Propionyl-CoA + 2 ferredoxin (reduced) 2[4Fe-4S] (rxn10589; gapfilling)
H2O + PRPP <=> Phosphate + H+ + Ribose 1,5-bisphosphate (rxn10591; gapfilling)
Ribose 1,5-bisphosphate <=> D-Ribulose 1,5-bisphosphate (rxn10594; gapfilling)
NADH + 2 H+ + 2-(sulfomethyl)thiazolidine-4-carboxylic acid <=> NAD + sulfoethylcysteine (rxn10598; gapfilling)
S-homocitrate <=> H2O + cis-Homoaconitate (rxn10599; gapfilling)
NAD + L-sulfolactate <=> NADH + H+ + 3-Sulfopyruvate (rxn10601; gapfilling)
NADP + L-sulfolactate <=> NADPH + H+ + 3-Sulfopyruvate (rxn10602; gapfilling)
L-Cysteine + Sulfoacetaldehyde <=> H2O + H+ + 2-(sulfomethyl)thiazolidine-4-carboxylic acid (rxn10603; gapfilling)
H2O + trans-homoaconitate <=> S-homocitrate (rxn10608; gapfilling)
NAD + threo-isohomocitrate <=> NADH + CO2 + 2-oxohexanedioic acid (rxn10612; gapfilling)
H2S2O3 + H2 <=> H+ + Sulfite + H2S (rxn10615; gapfilling)
CoA + 3-Methyl-2-oxobutanoate + 2 ferredoxin (oxidized) 2[4Fe-4S] <=> CO2 + H+ + Isobutyryl-CoA + 2 ferredoxin (reduced) 2[4Fe-4S] (rxn10618; gapfilling)
Fumarate + Menaquinol6 <=> Succinate + Menaquinone6 (rxn10619; gapfilling)
GTP + Toxopyrimidine <=> GDP + H+ + 4-Amino-5-phosphomethyl-2-methylpyrimidine (rxn10620; gapfilling)
UTP + Toxopyrimidine <=> UDP + H+ + 4-Amino-5-phosphomethyl-2-methylpyrimidine (rxn10622; gapfilling)
Fe+2 + sirohydrochlorin 2 <=> 2 H+ + Siroheme (rxn10623; gapfilling)
CTP + Toxopyrimidine <=> H+ + CDP + 4-Amino-5-phosphomethyl-2-methylpyrimidine (rxn10625; gapfilling)
4-Oxobutanoate + Isochorismate <=> Pyruvate + SHCHC (rxn10626; gapfilling)
CoA + 2 H+ + hexacosanoate <=> H2O + Hexacosanoyl-CoA (rxn10638; gapfilling)
2 H+ + Glycerol-3-phosphate + 10methyl stearyoyl-ACP <=> ACP + 1-Acyl-sn-glycerol 3-phosphate (branched C19:0) (rxn10645; gapfilling)
ACP + phenol palmitic coenzyme A <=> CoA + 2 H+ + phenol palmitic acid ACP (rxn10653; gapfilling)
7 H2O + ATP + 7 NAD + 8 CoA + 6 FAD + hexadecenoate <=> 7 NADH + PPi + AMP + 8 Acetyl-CoA + 7 H+ + 6 FADH2 (rxn10663; gapfilling)
D-Arabinose + 3 decaprenylphosphoryl-beta-D-arabinofuranose <=> 3 (E,E,E,E,E,E,E,Z,Z) decaprenyl phosphate + tetra-arabinofuranoside (rxn10664; gapfilling)
3 NADPH + O2 + 4 H+ + Malonyl-CoA + Myristic acid <=> 3 H2O + 3 NADP + CoA + CO2 + hexadecenoate (rxn10665; gapfilling)
D-Arabinose + 5 decaprenylphosphoryl-beta-D-arabinofuranose <=> 5 (E,E,E,E,E,E,E,Z,Z) decaprenyl phosphate + hexa arabinofuranoside (rxn10666; gapfilling)
3 NADPH + O2 + 4 H+ + Malonyl-CoA + Palmitate <=> 3 H2O + 3 NADP + CoA + CO2 + octadecenoate (rxn10667; gapfilling)
H+ + 1-hexadecanoyl-sn-glycerol 3-phosphate + 10methyl stearyoyl-ACP <=> ACP + 1,2-sn-glycerol 3-phosphate (rxn10670; gapfilling)
3-phosphoadenylylsulfate + TRHL <=> Adenosine 3-5-bisphosphate + H+ + trehalose 2 sulfate (rxn10671; gapfilling)
L-Inositol + cdp diacylglycerol (C16:0, C19:0) <=> CMP + H+ + phosphatidyl 1D myo inositol (C16:0, C19:0) (rxn10672; gapfilling)
4 H+ + Palmitate + TRHL + hepta-methyl triacontanoic acid (C30:0, plus 7 methyl branches) + 2 octa-methyl tetracontatricosanoic acid (C34:0, 8 methyl-branched carbons) <=> 4 H2O + tetra-acyl trehalose (rxn10674; gapfilling)
H2O + Phosphatidylglycerophosphate (hexadecanoyl, tuberculostearoyl, C16:0, C19:0) <=> Phosphate + H+ + Phosphatidylglycerol (hexadecanoyl, methylstearoyl) (rxn10676; gapfilling)
CTP + 1,2-sn-glycerol 3-phosphate <=> PPi + cdp diacylglycerol (C16:0, C19:0) (rxn10679; gapfilling)
H2O + decaprenylphosphoryl-beta-D-5-phosphoarabinofuranose <=> Phosphate + H+ + decaprenylphosphoryl-beta-D-arabinofuranose (rxn10681; gapfilling)
2 NADPH + 3 H+ + Palmitate + D-methylmalonyl-CoA <=> H2O + 2 NADP + CoA + CO2 + methyl octadecanoate (rxn10683; gapfilling)
ATP + CoA + H+ + phthiocerol precursor <=> PPi + AMP + phthiocerol precursor bound coenzyme A (rxn10688; gapfilling)
decaprenylphosphoryl-beta-D-arabinofuranose + galactofuranosyl(30)-rhamanosyl-N-acetylglucosamyl-undecaprenyl diphosphate (M tb) <=> arabinofuranose-galactofuranosyl(30)-rhamanosyl-N-acetylglucosamyl-undecaprenyl diphosphate (M tb) + (E,E,E,E,E,E,E,Z,Z) decaprenyl phosphate (rxn10690; gapfilling)
NADPH + S-Adenosyl-L-methionine + phenolic phthiodiolone <=> NADP + S-Adenosyl-homocysteine + phenolphtiocerol (rxn10691; gapfilling)
H2O + phenolic phthiocerol precursor bound ACP <=> ACP + phenolic phthiocerol precursor (rxn10692; gapfilling)
Glycerol-3-phosphate + cdp diacylglycerol (C16:0, C19:0) <=> CMP + Phosphatidylglycerophosphate (hexadecanoyl, tuberculostearoyl, C16:0, C19:0) (rxn10694; gapfilling)
H2O + phthiocerol precursor bound ACP <=> ACP + phthiocerol precursor (rxn10699; gapfilling)
NADPH + S-Adenosyl-L-methionine + phthiodolone <=> NADP + S-Adenosyl-homocysteine + phthiocerol A (rxn10700; gapfilling)
Glycerol-3-phosphate + cdp diacylglycerol (C19:0, C19:0) <=> CMP + Phosphatidylglycerophosphate (dituberculostearoyl, C19:0) (rxn10704; gapfilling)
2 NADPH + 3 H+ + D-methylmalonyl-CoA + Arachidic acid <=> H2O + 2 NADP + CoA + CO2 + methyl behenic acid (rxn10705; gapfilling)
ATP + CoA + Arachidic acid <=> PPi + AMP + arachidyl coenzyme A (rxn10706; gapfilling)
Undecaprenyl diphospho N-acetyl-glucosamine + dTDP-rhamnose <=> H+ + dTDP + rhamanosyl-N-acetylglucosamyl-undecaprenyl diphosphate (rxn10707; gapfilling)
10 NADPH + 14 H+ + 2 Malonyl-CoA + 2 D-methylmalonyl-CoA + phenol palmitic acid ACP <=> 5 H2O + 10 NADP + 4 CoA + 2 CO2 + phenolic phthiocerol precursor bound ACP (rxn10708; gapfilling)
H2O + cdp diacylglycerol (C16:0, C19:0) <=> CMP + H+ + 1,2-sn-glycerol 3-phosphate (rxn10713; gapfilling)
H2O + Phosphatidylglycerophosphate (dituberculostearoyl, C19:0) <=> Phosphate + H+ + Phosphatidylglycerol (dimethylstearoyl, C19:0) (rxn10714; gapfilling)
16 NADPH + 16 H+ + 8 Malonyl-acyl-carrierprotein- + 4-hydroxybenzoyl ACP <=> 8 H2O + 16 NADP + 8 CO2 + 8 ACP + phenol palmitic acid ACP (rxn10718; gapfilling)
ACP + phthiocerol precursor bound coenzyme A <=> CoA + 2 H+ + phthiocerol precursor bound ACP (rxn10720; gapfilling)
2 NADPH + 3 H+ + D-methylmalonyl-CoA + hepta-methyl triacontanoic acid (C30:0, plus 7 methyl branches) <=> H2O + 2 NADP + CoA + CO2 + octa-methyl dotriacontanoic acid (C32:0 with 7 methyl branches) (rxn10728; gapfilling)
2 NADPH + 3 H+ + D-methylmalonyl-CoA + hexa-methyl triacontanoic acid (C30:0, plus 6 methyl branches) <=> H2O + 2 NADP + CoA + CO2 + hepta-methyl dotriacontanoic acid (7 methyl branches) (rxn10731; gapfilling)
2 NADPH + 3 H+ + D-methylmalonyl-CoA + penta-methyl octacosanoate <=> H2O + 2 NADP + CoA + CO2 + hexa-methyl triacontanoic acid (C30:0, plus 6 methyl branches) (rxn10733; gapfilling)
2 NADPH + 3 H+ + D-methylmalonyl-CoA + methyl octadecanoate <=> H2O + 2 NADP + CoA + CO2 + di-methyl arachic acid (rxn10735; gapfilling)
5-phosphoarabinose pyrophosphate + (E,E,E,E,E,E,E,Z,Z) decaprenyl phosphate <=> PPi + H+ + decaprenylphosphoryl-beta-D-5-phosphoarabinofuranose (rxn10740; gapfilling)
4 H+ + Palmitate + hepta-methyl triacontanoic acid (C30:0, plus 7 methyl branches) + 2 octa-methyl tetracontatricosanoic acid (C34:0, 8 methyl-branched carbons) + trehalose 2 sulfate <=> 4 H2O + sulfonated tetra-acyl trehalose (rxn10742; gapfilling)
H+ + phenolic phthiocerol precursor <=> CO2 + phenolic phthiodiolone (rxn10744; gapfilling)
2 NADPH + 3 H+ + D-methylmalonyl-CoA + hexa-methyl octacosanoate <=> H2O + 2 NADP + CoA + CO2 + hepta-methyl triacontanoic acid (C30:0, plus 7 methyl branches) (rxn10746; gapfilling)
NADPH + O2 + H+ + octa-methyl tetracontatricosanoic acid (C34:0, 8 methyl-branched carbons) <=> H2O + NADP + 10 hydroxy octa-methyl tetracontatricosanoic acid (C34:0, 8 methyl-branched carbons, 1 hydroxylated carbon) (rxn10747; gapfilling)
2 NADPH + 3 H+ + D-methylmalonyl-CoA + hepta-methyl dotriacontanoic acid (7 methyl branches) <=> H2O + 2 NADP + CoA + CO2 + octa-methyl tetracontatricosanoic acid (C34:0, 8 methyl-branched carbons) (rxn10750; gapfilling)
GDP-mannose + (E,E,E,E,E,E,E,Z,Z) decaprenyl phosphate <=> GDP + H+ + (E,E,E,E,E,E,E,Z,Z) decaprenyl mannose phosphate (rxn10751; gapfilling)
ATP + 4-Hydroxybenzoate + ACP <=> PPi + AMP + H+ + 4-hydroxybenzoyl ACP (rxn10752; gapfilling)
5-L-Glutamyl-L-alanine <=> L-Alanine + 5-Oxoproline (rxn10753; gapfilling)
2 NADPH + 3 H+ + D-methylmalonyl-CoA + di-methyl arachic acid <=> H2O + 2 NADP + CoA + CO2 + tri-methyl behenic acid (rxn10754; gapfilling)
H+ + phthiocerol precursor <=> CO2 + phthiodolone (rxn10762; gapfilling)
H2 + 2 ferredoxin (oxidized) 2[4Fe-4S] <=> 2 H+ + 2 ferredoxin (reduced) 2[4Fe-4S] (rxn10767; gapfilling)
GTP + Adenosine <=> AMP + GDP + H+ (rxn10768; gapfilling)
Adenosine + dGTP <=> AMP + H+ + dGDP (rxn10769; gapfilling)
Dithiothreitol + Selenocysteine <=> L-Alanine + H+ + Oxidized dithiothreitol + Selenide (rxn10771; gapfilling)
ATP + meso-2,6-Diaminopimelate + UDP-N-glycolylmuramoyl-L-alanyl-D-glutamate <=> ADP + Phosphate + H+ + UDP-N-glycolylmuramoyl-L-alanyl-D-gamma-glutamyl-meso-2,6-diaminopimelate (rxn10774; gapfilling)
ATP + Ala-Ala + UDP-N-glycolylmuramoyl-L-alanyl-D-gamma-glutamyl-meso-2,6-diaminopimelate <=> ADP + Phosphate + H+ + UDP-N-glycolylmuramoyl-L-alanyl-D-glutamyl-meso-2,6-diaminopimeloyl-D-alanyl-D-alanine (rxn10775; gapfilling)
UDP-N-acetylglucosamine + Undecaprenyl-diphospho-N-glycolylmuramoyl-L-alanyl-D-glutamyl-meso-2,6-diaminopimeloyl-D-alanyl-D-alanine <=> UDP + H+ + Undecaprenyl-diphospho-N-glycolylmuramoyl-(N-acetylglucosamine)-L-ala-D-glu-meso-2,6-diaminopimeloyl-D-ala-D-ala (rxn10776; gapfilling)
Undecaprenylphosphate + UDP-N-glycolylmuramoyl-L-alanyl-D-glutamyl-meso-2,6-diaminopimeloyl-D-alanyl-D-alanine <=> UMP + Undecaprenyl-diphospho-N-glycolylmuramoyl-L-alanyl-D-glutamyl-meso-2,6-diaminopimeloyl-D-alanyl-D-alanine (rxn10778; gapfilling)
PRPP + (E,E,E,E,E,E,E,Z,Z) decaprenyl phosphate <=> PPi + decaprenylphosphoryl-beta-D-5-phosphoribose (rxn10784; gapfilling)
H2O + decaprenylphosphoryl-beta-D-5-phosphoribose <=> Phosphate + decaprenylphosphoryl-beta-D-5-ribose (rxn10786; gapfilling)
decaprenylphosphoryl-beta-D-5-ribose <=> decaprenylphosphoryl-beta-D-arabinofuranose (rxn10787; gapfilling)
2 H2O + GTP <=> 2 Phosphate + 2 H+ + GMP (rxn10791; gapfilling)
0.5 O2 + 2 Cytochrome c2+ <=> H2O + 2 Cytochrome c3+ (rxn10792; gapfilling)
S-Dihydroorotate + Menaquinone6 <=> Orotate + Menaquinol6 (rxn10793; gapfilling)
NO + O2- <=> Nitrate (rxn10795; gapfilling)
NADPH + H+ + Q <=> NADP + QH2 (rxn10799; gapfilling)
N-Acetyl-D-glucosamine + Inositol 1-phosphate <=> Phosphate + 1D-myo-inositol 2-Acetamido-2-deoxy-D-glucopyranoside (rxn10801; gapfilling)
H2O + 1D-myo-inositol 2-Acetamido-2-deoxy-D-glucopyranoside <=> Acetate + 1D-myo-inositol 2-deoxy-D-glucopyranoside (rxn10807; gapfilling)
ATP + L-Cysteine + 1D-myo-inositol 2-deoxy-D-glucopyranoside <=> PPi + AMP + H+ + cys-1D-myo-inositol 2-deoxy-D-glucopyranoside (rxn10813; gapfilling)
H2O + maltooligosyltrehalose <=> TRHL + Maltopentaose (rxn10817; gapfilling)
NADPH + O2 + Menadione <=> H2O + NADP + phthiocol (oxidized) (rxn10849; gapfilling)
H2O + Lactose-6-phosphate <=> D-Glucose + 6-Phospho-D-galactose (rxn10852; gapfilling)
H2O + 1.5 O2 + Phosphate + Pyruvate + H+ <=> CO2 + 2 H2O2 + Acetylphosphate (rxn10878; gapfilling)
2 H2O + UDP-N-acetylglucosamine <=> Phosphate + 2 H+ + UMP + N-Acetyl-D-glucosamine (rxn10887; gapfilling)
D-Lactate + Menaquinone6 <=> Pyruvate + Menaquinol6 (rxn10900; gapfilling)
NAD + D-glucose-6-phosphate <=> NADH + H+ + 6-phospho-D-glucono-1-5-lactone (rxn10902; gapfilling)
NADPH + Myristoyl-ACP + Malonyl-acyl-carrierprotein- <=> NADP + CO2 + 2 H+ + R-3-hydroxypalmitoyl-acyl-carrierprotein- + ACP (rxn10937; gapfilling)
CoA + Pyruvate + FMN + H+ <=> CO2 + Acetyl-CoA + FMNH2 (rxn10951; gapfilling)
16 NADPH + 15 H+ + Acetoacetyl-ACP + 7 Malonyl-acyl-carrierprotein- <=> 8 H2O + 16 NADP + 7 CO2 + 7 ACP + Octadecanoyl-ACP (rxn10954; gapfilling)
H+ + Nitrate + trdrd <=> H2O + Nitrite + trdox (rxn10966; gapfilling)
FADH2 + Menaquinone6 <=> FAD + Menaquinol6 (rxn10981; gapfilling)
L-Malate + Menaquinone6 <=> Oxaloacetate + Menaquinol6 (rxn10985; gapfilling)
NADPH + H+ + Malonyl-acyl-carrierprotein- + Palmitoyl-ACP <=> NADP + CO2 + ACP + R-3-Hydroxyoctadecanoyl-acyl-carrierprotein- (rxn10994; gapfilling)
NADPH + H+ + Menaquinone6 <=> NADP + Menaquinol6 (rxn10995; gapfilling)
UTP + H+ + D-Glucosamine1-phosphate <=> PPi + UDP-glucosamine (rxn10996; gapfilling)
H2O + FAD + 2-Oxoglutarate <=> CO2 + Succinate + FADH2 (rxn11004; gapfilling)
5-10-Methylenetetrahydrofolate + dUMP + FMNH2 <=> FMN + Tetrahydrofolate + dTMP (rxn11007; gapfilling)
H2O + Cystathionine <=> NH3 + 2-Oxobutyrate + Cysteine (rxn11079; gapfilling)
NAD + L-Threonine <=> NADH + H+ + 2-Amino-acetoacetate (rxn11130; gapfilling)
H+ + L-Malate <=> CO2 + L-Lactate (rxn11132; gapfilling)
Phosphate + Maltose <=> D-Glucose + Glucose-1-phosphate (rxn11139; gapfilling)
H2O + Methacrylyl-CoA <=> 3-Hydroxyisobutyryl-CoA (rxn11152; gapfilling)
Pyruvate + L-Glutamate <=> 2-Oxoglutarate + D-Alanine (rxn11174; gapfilling)
H2O + ATP + CO2 + Acetyl-CoA <=> ADP + Phosphate + 2 H+ + Malonyl-CoA (rxn11196; gapfilling)
L-Phenylalanine + 4-methylthio 2-oxobutyrate <=> L-Methionine + Phenylpyruvate (rxn11200; gapfilling)
L-Phenylalanine + p-hydroxyphenylpyruvate <=> L-Tyrosine + Phenylpyruvate (rxn11201; gapfilling)
L-Tryptophan + 4MOP <=> L-Leucine + Indolepyruvate (rxn11202; gapfilling)
L-Tryptophan + 3MOP <=> Indolepyruvate + L-Isoleucine (rxn11203; gapfilling)
L-Tryptophan + p-hydroxyphenylpyruvate <=> L-Tyrosine + Indolepyruvate (rxn11205; gapfilling)
L-Tyrosine + 4MOP <=> L-Leucine + p-hydroxyphenylpyruvate (rxn11206; gapfilling)
L-Tyrosine + 3MOP <=> L-Isoleucine + p-hydroxyphenylpyruvate (rxn11207; gapfilling)
L-Tyrosine + 4-methylthio 2-oxobutyrate <=> L-Methionine + p-hydroxyphenylpyruvate (rxn11208; gapfilling)
L-Phenylalanine + 4MOP <=> L-Leucine + Phenylpyruvate (rxn11209; gapfilling)
L-Phenylalanine + 3MOP <=> Phenylpyruvate + L-Isoleucine (rxn11210; gapfilling)
5-Dehydroquinate <=> H2O + 5-Dehydroshikimate (rxn11213; gapfilling)
NAD + 3-Isopropylmalate <=> NADH + CO2 + 4MOP (rxn11245; gapfilling)
L-Glutamine + Chorismate <=> Pyruvate + L-Glutamate + H+ + ABEE (rxn11258; gapfilling)
ribose-5-phosphate + dATP <=> H+ + PRPP + dAMP (rxn11267; gapfilling)
Xylose <=> beta-D-Xylose (rxn11288; gapfilling)
L-Arabinose <=> beta-L-Arabinose (rxn11289; gapfilling)
LACT <=> beta-Lactose (rxn11290; gapfilling)
L-Methionine + 4MOP <=> L-Leucine + 4-methylthio 2-oxobutyrate (rxn11346; gapfilling)
L-Methionine + 3MOP <=> L-Isoleucine + 4-methylthio 2-oxobutyrate (rxn11347; gapfilling)
L-Methionine + Indolepyruvate <=> L-Tryptophan + 4-methylthio 2-oxobutyrate (rxn11348; gapfilling)
0.5 O2 + p-hydroxyphenylpyruvate <=> CO2 + 4-Hydroxyphenylacetate (rxn11349; gapfilling)
ATP + D-Ribose + Nicotinamide <=> H2O + ADP + Nicotinamide ribonucleotide (rxn11355; gapfilling)
GDP-mannose + DMAPP <=> GDP + M_Polyprenyl_mannose (rxn11358; gapfilling)
Acetyl-CoA + H+ + Butyrate <=> Acetate + M_Butyrate_Coa (rxn11378; gapfilling)
NAD + M_3_Hydroxybutyryl_CoA <=> NADH + 2 H+ + Acetoacetyl-CoA (rxn11381; gapfilling)
FAD + H+ + 2-Methylbutyryl-CoA <=> FADH2 + M_2Methyl_but_2_enoyl_CoA (rxn11384; gapfilling)
H2O + M_2Methyl_but_2_enoyl_CoA <=> H+ + 2-methyl-3-hydroxy-butyryl-CoA (rxn11385; gapfilling)
2-Oxoglutarate + L-Valine <=> L-Glutamate + M_2_Keto_isovalerate (rxn11388; gapfilling)
NAD + CoA + H+ + M_2_Keto_isovalerate <=> NADH + CO2 + M_Isobutyryl_CoA (rxn11389; gapfilling)
FAD + M_Isobutyryl_CoA <=> FADH2 + M_Methylacrylyl_CoA (rxn11390; gapfilling)
H2O + M_Methylacrylyl_CoA <=> M_3_Hydroxy_isobutyryl_CoA (rxn11391; gapfilling)
H2O + M_3_Hydroxy_isobutyryl_CoA <=> CoA + 2 H+ + M_3_Hydroxy_isobutyrate (rxn11392; gapfilling)
NAD + M_3_Hydroxy_isobutyrate <=> NADH + H+ + M_R_Methylmalonate_semialdehyde (rxn11393; gapfilling)
NAD + CoA + M_R_Methylmalonate_semialdehyde <=> NADH + CO2 + Propionyl-CoA (rxn11394; gapfilling)
Acetyl-CoA + dTDP-4-amino-4,6-dideoxy-D-galactose <=> CoA + H+ + dTDP-4-acetamido-4,6-dideoxy-D-galactose (rxn11409; gapfilling)
ATP + fructoselysine <=> ADP + H+ + Fructoselysine 6-phosphate (rxn11510; conditional)
H2O + Fructoselysine 6-phosphate <=> L-Lysine + D-glucose-6-phosphate (rxn11511; conditional)
Pyruvate + H+ + Glycolate <=> H2O + 5-Hydroxy-2,4-dioxopentanoate (rxn11554; gapfilling)
NADPH + O2 + H+ + Cholesterol <=> H2O + NADP + Cholesterol-5alpha,6alpha-epoxide (rxn11556; conditional)
O2 + D-Arabinono-1,4-lactone <=> H2O2 + H+ + Dehydro-D-arabinono-1,4-lactone (rxn11561; conditional)
  requires: D-arabinono-1,4-lactone oxidase (EC 1.1.3.37)
ATP + H2CO3 + Geranoyl-CoA <=> ADP + Phosphate + H+ + Isohexenyl-glutaconyl-CoA (rxn11569; conditional)
beta-Carotene <=> Lycopene (rxn11573; gapfilling)
GDP-mannose + Glucomannan <=> GDP + H+ + Glucomannan longer by one mannose unit (rxn11575; conditional)
UDP-L-rhamnose + Flavonol 3-O-D-glucoside <=> UDP + H+ + Flavonol 3-O-rutinoside (rxn11579; conditional)
dATP + Depurinated DNA <=> Deoxyribose triphosphate + DNA adenine (rxn11580; conditional)
L-Glutamine + D-Glutamyl-peptide <=> NH3 + 5-L-Glutamyl-D-glutamyl-peptide (rxn11585; conditional)
Acetyl-CoA + N-Hydroxyarylamine <=> CoA + N-(Acetyloxy)benzenamine (rxn11588; conditional)
NAD + 2-Dehydro-3-deoxy-D-pentonate <=> NADH + H+ + 5-Hydroxy-2,4-dioxopentanoate (rxn11600; gapfilling)
2 H+ + Methanol + 5-Hydroxybenzimidazolylcob(I)amide <=> H2O + Co-Methyl-Co-5-hydroxybenzimidazolylcobamide (rxn11601; conditional)
UDP-N-acetylglucosamine + beta-D-Galactosyl-1,3-(N-acetyl-beta-D-glucosaminyl-1,6)-N-acetyl-D- galactosaminyl-R <=> UDP + H+ + N-Acetyl-beta-D-glucosaminyl-1,3-beta-D-galactosyl-1,3-(N-acetyl- beta-D-glucosaminyl-1,6)-N-acetyl-D-galactosaminyl-R (rxn11613; conditional)
NADPH + O2 + H+ + 19-Hydroxyandrostenedione <=> 2 H2O + NADP + 19-Oxoandrostendione (rxn11616; gapfilling)
H2O + 5,6beta-Epoxy-5beta-cholestane <=> 5alpha-Cholestan-5alpha,6beta-diol (rxn11622; conditional)
H2O + 5,6alpha-Epoxy-5alpha-cholestane <=> 5alpha-Cholestan-5alpha,6beta-diol (rxn11623; conditional)
Aquacobalamin + 2-Hydroxypropylphosphonate <=> H2O + Phosphonoacetaldehyde + Methylcobalamin (rxn11649; gapfilling)
H2O + 2 O2 + Adenosine <=> 2 H2O2 + H+ + 9-Riburonosyladenine (rxn11659; conditional)
  requires: nucleoside oxidase (H2O2-forming) (EC 1.1.3.39)
H2O + O2 + 5'-Dehydroadenosine <=> H2O2 + H+ + 9-Riburonosyladenine (rxn11660; conditional)
  requires: nucleoside oxidase (H2O2-forming) (EC 1.1.3.39)
NADH + O2 + 3beta-Hydroxy-4beta-methyl-5alpha-cholest-7-ene-4alpha-carbaldehyde <=> H2O + NAD + 3beta-Hydroxy-4beta-methyl-5alpha-cholest-7-ene-4alpha-carboxylate (rxn11661; conditional)
O2 + 2 5'-Oxoinosine <=> 2 H+ + 2 9-Riburonosylhypoxanthine (rxn11662; conditional)
  requires: nucleoside oxidase (EC 1.1.3.28)
H2O + NH3 + Acetylphosphate + trdox <=> Phosphate + Glycine + H+ + trdrd (rxn11676; conditional)
H2O + Methanamine + Acetylphosphate + trdox <=> Phosphate + H+ + Sarcosine + trdrd (rxn11677; conditional)
H2O + Acetylphosphate + (CH3)3N + trdox <=> Phosphate + H+ + BET + trdrd (rxn11678; conditional)
  requires: betaine reductase (EC 1.21.4.4)
dGTP + Depurinated DNA <=> Deoxyribose triphosphate + DNA containing guanine (rxn11679; conditional)
H2O + Terephthalate <=> Benzoate + H2CO3 (rxn11689; gapfilling)
D-Threonine <=> Glycine + Acetaldehyde (rxn11729; conditional)
ATP + 2-Oxoglutarate + H2CO3 <=> ADP + Phosphate + H+ + Oxalosuccinate (rxn11735; conditional)
NADPH + O2 + H+ + Androstenedione <=> H2O + NADP + Testololactone (rxn11739; conditional)
NADPH + O2 + 17alpha-Hydroxyprogesterone <=> H2O + NADP + Acetate + Androstenedione (rxn11740; conditional)
H2O + 2 O2 + Choline <=> 2 H2O2 + H+ + BET (rxn11744; conditional)
  requires: choline oxidase (EC 1.1.3.17)
Ribose <=> beta-D-Ribofuranose (rxn11775; conditional)
1-Hydroxyalkyl-sn-glycerol <=> Glycerol + RCHO (rxn11883; gapfilling)
D-Glucose + Acyl phosphate <=> Carboxylic acid + D-glucose-6-phosphate (rxn11913; conditional)
D-Mannose + Acyl phosphate <=> Carboxylic acid + D-mannose-6-phosphate (rxn11914; conditional)
D-Fructose + Acyl phosphate <=> Carboxylic acid + D-fructose-6-phosphate (rxn11915; conditional)
D-Fructose + Acyl phosphate <=> Carboxylic acid + D-fructose-1-phosphate (rxn11916; conditional)
2 (R)-3-Hydroxybutanoyl-CoA + ((R)-3-Hydroxybutanoyl)(n-2) <=> 2 CoA + Poly-beta-hydroxybutyrate (rxn11920; gapfilling)
6.06e-05 phosphatidylethanolamine ditetradecanoyl + 5.57e-05 phosphatidylethanolamine dihexadecanoyl + 5.15e-05 phosphatidylethanolamine dioctadecanoyl + 5.78e-05 Phosphatidylglycerol ditetradecanoyl + 5.33e-05 Phosphatidylglycerol dihexadecanoyl + 4.95e-05 Phosphatidylglycerol dioctadecanoyl + 5.35e-05 Diisoheptadecanoylphosphatidylethanolamine + 5.35e-05 Dianteisoheptadecanoylphosphatidylethanolamine + 6.06e-05 Diisotetradecanoylphosphatidylethanolamine + 5.8e-05 Diisopentadecanoylphosphatidylethanolamine + 5.8e-05 Dianteisopentadecanoylphosphatidylethanolamine + 5.57e-05 Diisohexadecanoylphosphatidylethanolamine + 5.14e-05 Diisoheptadecanoylphosphatidylglycerol + 5.14e-05 Dianteisoheptadecanoylphosphatidylglycerol + 5.78e-05 Diisotetradecanoylphosphatidylglycerol + 5.55e-05 Diisopentadecanoylphosphatidylglycerol + 5.55e-05 Dianteisopentadecanoylphosphatidylglycerol + 5.33e-05 Diisohexadecanoylphosphatidylglycerol + 2.85e-05 Palmitoylcardiolipin (B. subtilis) + 3.11e-05 Myristoylcardiolipin (B. subtilis) + 2.63e-05 Stearoylcardiolipin (B. subtilis) + 2.74e-05 Isoheptadecanoylcardiolipin (B. subtilis) + 2.74e-05 Anteisoheptadecanoylcardiolipin (B. subtilis) + 2.97e-05 Isopentadecanoylcardiolipin (B. subtilis) + 2.97e-05 Anteisopentadecanoylcardiolipin (B. subtilis) + 2.85e-05 Isohexadecanoylcardiolipin (B. subtilis) <=> Generic lipid content (rxn11921; gapfilling)
H2O + Pyrroloquinoline-quinone + Betaine aldehyde <=> H+ + BET + PQQH2 (rxn11931; gapfilling)
FAD + Glycolate <=> Glyoxalate + FADH2 (rxn11933; gapfilling)
Pyrroloquinoline-quinone + Choline <=> Betaine aldehyde + PQQH2 (rxn11935; gapfilling)
2-Oxoglutarate + D-Lysine <=> L-Glutamate + 2-Oxo-6-aminocaproate (rxn11943; conditional)
O2 + 2 PQQH2 <=> 2 H2O + 2 Pyrroloquinoline-quinone (rxn11945; gapfilling)
UDP + H+ + beta-L-Arabinose 1-phosphate <=> Phosphate + UDP-L-arabinose (rxn11974; gapfilling)
UDP-glucose + Indoleacetate <=> UDP + Indole-3-acetyl-beta-1-D-glucoside (rxn11976; gapfilling)
Acetyl-CoA + Histone-L-lysine <=> CoA + H+ + Acetylhistone (rxn11984; conditional)
6-Hydroxyhexan-6-olide <=> H+ + 6-Oxohexanoate (rxn12004; gapfilling)
2 RSH + ROOH <=> H2O + Alcohol + R-S-S-R (rxn12013; conditional)
  requires: peroxiredoxin (EC 1.11.1.15)
Geranyldiphosphate <=> PPi + Car-3-ene (rxn12057; gapfilling)
2 S-Adenosyl-L-methionine + XAN <=> 2 S-Adenosyl-homocysteine + 2 H+ + Theophylline (rxn12060; gapfilling)
NADPH + 2 H+ + gamma-Coniceine <=> NADP + Coniine (rxn12153; conditional)
GSH + R-CN <=> HCN + R-S-Glutathione (rxn12154; conditional)
D-Glucose + Phosphoramidate <=> NH3 + Glucose-1-phosphate (rxn12157; conditional)
ADP + H+ + Glucose-1-phosphate <=> Phosphate + ADPglucose (rxn12158; conditional)
O2 + Arachidonate <=> H2O + LTA4 (rxn12169; conditional)
  requires: arachidonate 5-lipoxygenase (EC 1.13.11.34)
H2O + D-fructose-1-phosphate <=> Phosphate + D-Fructose (rxn12188; conditional)
2-Isopropylmalate <=> 3-Isopropylmalate (rxn12193; gapfilling)
L-Malate + Q <=> Oxaloacetate + QH2 (rxn12196; gapfilling)
D-Glucose + Pyrroloquinoline-quinone <=> Gluconolactone + PQQH2 (rxn12200; gapfilling)
FADH2 + Q <=> FAD + QH2 (rxn12212; gapfilling)
NADH + L-Serine + H+ + Tetrahydropteroyltri-L-glutamate <=> H2O + NAD + Glycine + 5-Methyltetrahydropteroyltri-L-glutamate (rxn12215; gapfilling)
2 ATP + 2 L-Glutamate + Tetrahydrofolate <=> 2 ADP + 2 Phosphate + 2 H+ + Tetrahydropteroyltri-L-glutamate (rxn12216; gapfilling)
Formaldehyde + Tetrahydrofolate <=> H2O + 5-10-Methylenetetrahydrofolate (rxn12217; gapfilling)
2 O2 + 2 H+ + CoproporphyrinogenIII <=> 2 CO2 + 2 H2O2 + ProtoporphyrinogenIX (rxn12220; gapfilling)
H2O + propane amide <=> NH3 + Propionate (rxn12230; gapfilling)
O2 + 1-Octanal + FMNH2 <=> H2O + FMN + H+ + octanoate (rxn12232; gapfilling)
H2O + NAD + 1-Octanal <=> NADH + 2 H+ + octanoate (rxn12234; gapfilling)
H2O + benzylacetate <=> Acetate + H+ + Phenylcarbinol (rxn12237; gapfilling)
NAD + 4-Hydroxy-benzylalcohol <=> NADH + H+ + p-Hydroxybenzaldehyde (rxn12239; gapfilling)
FAD + Pimeloyl-CoA <=> FADH2 + 6-Carboxyhex-2-enoyl-CoA (rxn12249; gapfilling)
ATP + CoA + Glutarate <=> PPi + AMP + Glutaryl-CoA (rxn12263; gapfilling)
FAD + Glutaryl-CoA <=> FADH2 + Glutaconyl-1-CoA (rxn12264; gapfilling)
ATP + CoA + Valerate <=> PPi + AMP + Pentanoyl-CoA (rxn12287; gapfilling)
ATP + CoA + Hexanoate <=> PPi + AMP + Hexanoyl-CoA (rxn12288; gapfilling)
FAD + D-Lactate <=> Pyruvate + FADH2 (rxn12293; gapfilling)
L-Lactate + Q <=> Pyruvate + QH2 (rxn12294; gapfilling)
H+ + Nitrate + QH2 <=> H2O + Nitrite + Q (rxn12296; conditional)
NAD + Saligenin <=> NADH + H+ + Salicylaldehyde (rxn12298; gapfilling)
Q + tricarballylate <=> cis-Aconitate + QH2 (rxn12302; gapfilling)
UDP-glucose + beta-D-Glucose 6-phosphate <=> UDP + H+ + Trehalose 6-phosphate (rxn12303; gapfilling)
NADPH + H+ + Palmitoyl-CoA <=> NADP + CoA + Hexadecanal (rxn12352; gapfilling)
H+ + Nitrate + Ubiquinol-8 <=> H2O + Nitrite + Ubiquinone-8 (rxn12498; gapfilling)
S-Adenosyl-L-methionine + L-Glutamine <=> S-Adenosyl-homocysteine + H+ + N5-Methyl-L-glutamine (rxn12661; gapfilling)
H2O + ATP + L-Glutamine + L-Glutamyl-tRNA-Glu <=> ADP + Phosphate + L-Glutamate + H+ + Gln-tRNA(Gln) (rxn12662; gapfilling)
Pyruvate + L-Arginine <=> L-Alanine + 2-Oxoarginine (rxn12670; gapfilling)
mucolactone <=> H+ + 3-oxoadipate-enol-lactone (rxn12679; gapfilling)
4-oxalcitromalate <=> Pyruvate + Oxaloacetate (rxn12707; gapfilling)
H2O + 4-Carboxy-2-hydroxyhexa-2,4-dienedioate <=> 4-oxalcitromalate (rxn12708; gapfilling)
H2O + FAD + Dimethylglycine <=> Formaldehyde + Sarcosine + FADH2 (rxn12739; gapfilling)
2-Oxoglutarate + Cadaverine <=> H2O + L-Glutamate + Piperideine (rxn12741; gapfilling)
2 H2O + NAD + Piperideine <=> NADH + 2 H+ + 5-Aminopentanoate (rxn12742; gapfilling)
2-Oxoglutarate + D-Lysine <=> D-Glutamate + 2-Oxo-6-aminocaproate (rxn12743; gapfilling)
Pyruvate + D-Lysine <=> D-Alanine + 2-Oxo-6-aminocaproate (rxn12744; gapfilling)
0.5 O2 + Niacin <=> 6-Hydroxynicotinate (rxn12747; gapfilling)
(3S)-3-Hydroxyadipyl-CoA <=> 3-Oxoadipyl-CoA + H2 (rxn12773; gapfilling)
NAD + CoA + 2-Oxobutyrate <=> NADH + CO2 + Propionyl-CoA (rxn12777; gapfilling)
PPi + AICAR <=> PRPP + C04051 (rxn12778; gapfilling)
3 H2O + 3 NADP + MTTL <=> 3 NADPH + 4 H+ + methanesulfonate (rxn12780; gapfilling)
H2O + ATP + 2 NAD + H2S + Dethiobiotin <=> 2 NADH + PPi + AMP + 2 H+ + BIOT (rxn12868; gapfilling)
2 H2O + 2 ATP + CO2 + L-Glutamine <=> 2 ADP + Phosphate + L-Glutamate + 3 H+ + Carbamoylphosphate (rxn12881; gapfilling)
2 Cytochrome c3+ + Lactate <=> Pyruvate + 2 Cytochrome c2+ (rxn12893; gapfilling)
H2O + ATP + CO2 + Urea <=> ADP + Phosphate + 2 H+ + Allophanate (rxn12897; gapfilling)
NADPH + O2 + H+ + Episterol <=> 2 H2O + NADP + 5,7,24(28)-Ergostatrienol (rxn12918; gapfilling)
NADPH + O2 + H+ + 5,7,24(28)-Ergostatrienol <=> 2 H2O + NADP + 5,7,22,24(28)-Ergostatetraenol (rxn12919; gapfilling)
CoA + Decanoyl-ACP <=> Decanoyl-CoA + ACP (rxn12931; gapfilling)
CoA + Dodecanoyl-ACP <=> Lauroyl-CoA + ACP (rxn12933; gapfilling)
H2O + (R)-S-Lactoylglutathione <=> GSH + H+ + Lactate (rxn12983; gapfilling)
ATP + beta-D-Glucose <=> ADP + H+ + D-glucose-6-phosphate (rxn12995; gapfilling)
NAD + 2-Isopropylmalate <=> NADH + CO2 + 4MOP (rxn13022; gapfilling)
NADH + H+ + alpha-D-Glutamyl phosphate <=> NAD + Phosphate + L-Glutamate5-semialdehyde (rxn13071; gapfilling)
NADPH + H+ + alpha-D-Glutamyl phosphate <=> NADP + Phosphate + L-Glutamate5-semialdehyde (rxn13072; gapfilling)
S-Adenosyl-L-methionine + Putrescine <=> CO2 + 5-Methylthioadenosine + Spermidine (rxn13085; gapfilling)
3 H2O + GTP <=> 3 Phosphate + 2 H+ + Guanosine (rxn13139; gapfilling)
3 H2O + dGTP <=> 3 Phosphate + 2 H+ + Deoxyguanosine (rxn13140; gapfilling)
H2O + NAD + L-Threonine <=> NADH + Acetate + Glycine + 2 H+ (rxn13143; gapfilling)
H2O + Pyruvate + H+ + Glyceraldehyde3-phosphate <=> Phosphate + CO2 + 1-Deoxy-D-xylulose (rxn13147; gapfilling)
2 H2O + 2 H+ + 3 Malonyl-CoA <=> 2 O2 + 2 CoA + 2 CO2 + Pimeloyl-CoA (rxn13149; gapfilling)
2 H2O + ATP + 10-Formyltetrahydrofolate <=> O2 + ADP + Phosphate + H+ + 5-Methyltetrahydrofolate (rxn13150; gapfilling)
H2O + 3-Hydroxykynurenine <=> L-Alanine + H+ + 3-Hydroxyanthranilate (rxn13182; gapfilling)
S-Adenosyl-L-methionine + 3-Isopropylmalate <=> S-Adenosyl-homocysteine + 3-isopropylmalate-methyl-ester (rxn13200; gapfilling)
H+ + 3-Methyl-2-oxobutanoate <=> CO2 + 2-methylpropanal (rxn13203; gapfilling)
H+ + 4MOP <=> CO2 + 3-Methylbutanal (rxn13209; gapfilling)
2 Acetaldehyde <=> ACTN (rxn13211; gapfilling)
H2O + Isoamyl acetate <=> Acetate + H+ + Isoamyl alcohol (rxn13215; gapfilling)
H2O + isobutyl acetate <=> Acetate + H+ + Isobutyl alcohol (rxn13216; gapfilling)
NADH + H+ + 2-Methylbutanal <=> NAD + 2-methyl-1-butanol (rxn13222; gapfilling)
NADPH + H+ + 2-Methylbutanal <=> NADP + 2-methyl-1-butanol (rxn13223; gapfilling)
NADH + H+ + 2-methylpropanal <=> NAD + Isobutyl alcohol (rxn13224; gapfilling)
NADPH + H+ + 2-methylpropanal <=> NADP + Isobutyl alcohol (rxn13225; gapfilling)
NADPH + H+ + alpha-Tolualdehyde <=> NADP + 2-phenylethanol (rxn13226; gapfilling)
NADH + O2 + H+ + 5,7,24(28)-Ergostatrienol <=> 2 H2O + NAD + 5,7,22,24(28)-Ergostatetraenol (rxn13234; gapfilling)
NADPH + H+ + 2 N-Formyl-L-tyrosine <=> NADP + N,N-bisformyl-dityrosine (rxn13363; gapfilling)
Acetyl-CoA + Isoamyl alcohol <=> CoA + Isoamyl acetate (rxn13368; gapfilling)